MNXR205114: reaction in the MetaNetX namespace

Reaction: (13Z,16Z,19Z)-docosa-13,16,19-trienoyl-CoA (MNXM1554471) + sn-glycerol 3-phosphate (MNXM66) = 1-Acylglycerol-3P-13,16,19-Doco (MNXM1560487) + 4 H(+) (MNXM1) + CoA (MNXM727276)
Mass and charge balanced.
Compounds:
- (13Z,16Z,19Z)-docosa-13,16,19-trienoyl-CoA (MNXM1554471; hmdb:HMDB0301378), C43H72N7O17P3S, charge 0, SMILES CCC=CCC=CCC=CCCCCCCCCCCCC(=O)SCCNC(=O)CCNC(=O)C(O)C(C)(C)COP(=O)(O)OP(=O)(O)OCC1OC(N2C=NC3=C(N)N=CN=C32)C(O)C1OP(=O)(O)O
- sn-glycerol 3-phosphate (MNXM66; chebi:57597), C3H7O6P, charge -2, SMILES O=P([O-])([O-])OC[C@H](O)CO
- 1-Acylglycerol-3P-13,16,19-Doco (MNXM1560487; vmhM:M00444), C25H43O7P, charge -2, SMILES CCC=CCC=CCC=CCCCCCCCCCCCC(=O)OC[C@H](O)COP(=O)([O-])[O-]
- H(+) (MNXM1; mnx:PROTON), H, charge 1, SMILES [H+]
- CoA (MNXM727276; chebi:57287), C21H32N7O16P3S, charge -4, SMILES CC(C)(COP(=O)([O-])OP(=O)([O-])OC[C@H]1O[C@@H](N2C=NC3=C2N=CN=C3N)[C@H](O)[C@@H]1OP(=O)([O-])[O-])[C@@H](O)C(=O)NCCC(=O)NCCS

The same reaction in each source database:
- VMH HMR_0531: Glycerol 3-phosphate + 13Z,16Z,19Z-Docosatrienoyl Coenzyme A => Coenzyme A + 1-Acylglycerol-3P-13,16,19-Doco
